Organism: Idiomarina loihiensis (strain ATCC BAA-735 / DSM 15497 / L2-TR)

Sub-pathway: L-glutamate and succinate from L-arginine
Step 2 of 5: N-succinylarginine dihydrolase, gene astB (IL1011), UniProt Q5QWI1, EC 3.5.3.23
  N(2)-succinyl-L-arginine + 2 H2O + 2 H(+) = N(2)-succinyl-L-ornithine + 2 NH4(+) + CO2 [RHEA:19533]
  Function: Catalyzes the hydrolysis of N(2)-succinylarginine into N(2)-succinylornithine, ammonia and CO(2).
  Evidence for the pathway: by sequence model
Step 4 of 5: N-succinylglutamate 5-semialdehyde dehydrogenase, gene astD (IL2316), UniProt Q5QVX3, EC 1.2.1.71
  N-succinyl-L-glutamate 5-semialdehyde + NAD(+) + H2O = N-succinyl-L-glutamate + NADH + 2 H(+) [RHEA:10812]
  Function: Catalyzes the NAD-dependent reduction of succinylglutamate semialdehyde into succinylglutamate.
  Evidence for the pathway: by sequence model
Step 5 of 5: Succinylglutamate desuccinylase, gene astE (IL1681), UniProt Q5QUK3, EC 3.5.1.96
  N-succinyl-L-glutamate + H2O = L-glutamate + succinate [RHEA:15169]
  Cofactors: Zn(2+)
  Function: Transforms N(2)-succinylglutamate into succinate and glutamate.
  Evidence for the pathway: by sequence model

Pathway: L-arginine degradation via AST pathway (amino-acid degradation) in Idiomarina loihiensis (strain ATCC BAA-735 / DSM 15497 / L2-TR).
